Pathway figure: Coronaviral PLpro proteases and the immunomodulatory roles of conjugated versus free Interferon Stimulated Gene product-15 (ISG15)
Paper: Coronaviral PLpro proteases and the immunomodulatory roles of conjugated versus free Interferon Stimulated Gene product-15 (ISG15). Inbar Magid Gold, et al. Semin Cell Dev Biol. 2022 Jun 25 ;132:16-26. PMC9233553, F2
Text mining of the figure suggests these Homo sapiens genes: GP2, TYK2, USP18, ISG15, IFNG
Text mining of the figure suggests these Mus musculus genes: Gp2, Tyk2, Usp18, Isg15, Ifng

Caption: Factors that balance free and conjugated ISG15 during the immune response. 1. Binding of interferon (IFN) to the interferon receptor (IFNR) results in a conformational change that enables the transphosphorylation of associated Janus Kinase (JAK). The activated JAK then phosphorylates adjacent signal transducer and activator of transcription (STAT) proteins. 2. Phosphorylated STAT dimers migrate to the nucleus where they bind to interferon-sensitive response elements (ISRE) inducing hundreds of interferon-stimulated genes (ISGs), among them are ISG15, ISG15 conjugating enzymes (e.g. UBE1L, UBE2L6, HERC5), and its specific deISGylase (DIG), USP18). 3. HERC5, the major ISG15 E3 ligase may interact with the ribosome where it massively labels synthesized proteins (from both host or viral transcripts) as they emerge from the ribosome (3a). An as-yet-unidentified E3 may interact with a ubiquitous protein signal such as ubiquitin to generate mixed Ub-ISG15 modifications on target proteins (3b). 4. ISGylation contributes to innate immune response and inhibits viral replication, though the precise mechanism remains elusive. 5. ISGylation is overturned by USP18, a DIG that can remove ISG15 from a substrate releasing free ISG15. 6. The free form of ISG15 can be conjugated to new targets (by HERC5 and other E3 ligases), or stabilize USP18, a known inhibitor of the STAT-JAK pathway (unrelated to its catalytic DIG activity) thereby inhibiting the innate immune response. Free ISG15 can also be secreted from the cell and act as a cytokine-like protein thereby enhancing the host immune response. 7. Some viruses evolved the ability to bypass the ISG15 pathway. Coronaviruses encode a PLpro enzyme that can cleave Ub or ISG15 from conjugates (in addition to cutting the viral polypeptide precursors, PP1a, PP1ab, into an array of functional proteins (NSPs) initiating the replication of the virus). 8. By counteracting the conjugating pathway, the virus generates free ISG15. |Deconjugating ISG15 may benefit the virus to bypass the host's innate immune response, but the formation of free ISG15 could also alert neighboring cells (6).
